# Bleeding Disorder Due To P2RY12 Defect
Organism: Homo sapiens
Source: DisGeNet, disease

Members (2):
P2RX1, P2RY12